YCL049C (SGD:S000000554)
GO-CAM causal activity model. Organism: Saccharomyces cerevisiae S288C.

Annotated activities:
- KTA1 has no recorded molecular function [GO_REF:0000015]
- KTA1 has no recorded biological process [GO_REF:0000015]
Other statements:
- KTA1 (located in membrane) [PMID 11935221]